IRF7 (interferon regulatory factor 7)
Homo sapiens, CollecTRI2

Regulator class: DNA-binding transcription factor
Content: signed links from curated resources and from text mining of abstracts (ExTRI2); counts in brackets are statements of an increase or a decrease

Activated targets (88):
- ACTA2 (actin alpha 2, smooth muscle): ExTRI2; PMID 31439591
- ATF4 (activating transcription factor 4): ExTRI2, TRRUST (2 up, 0 down); PMID 21148039
- BST2 (bone marrow stromal cell antigen 2): ExTRI2 (2 up, 0 down); PMID 22301143
- CCL19 (C-C motif chemokine ligand 19): ExTRI2, CytReg, NTNU Curated (4 up, 0 down); PMID 17182562
- CCL2 (C-C motif chemokine ligand 2): ExTRI2, CytReg (9 up, 3 down); PMID 20483755, 32437400, 22434214, 22196084, 20513754, 36336986, 24760883
- CCL3 (C-C motif chemokine ligand 3): CytReg; PMID 20483755
- CCL4 (C-C motif chemokine ligand 4): ExTRI2; PMID 32508531
- CCL5 (C-C motif chemokine ligand 5): ExTRI2, TRRUST, CytReg, GEREDB (15 up, 0 down); PMID 10385645, 11413310, 10938111, 17565659, 32494661, 10799898, 36450710, 32508531 and 6 more
- CCR7 (C-C motif chemokine receptor 7): ExTRI2; PMID 22090103
- CD274 (CD274 molecule): ExTRI2 (4 up, 1 down); PMID 38149913, 34858816, 29422611, 28123883
- CD40 (CD40 molecule): ExTRI2; PMID 22090103
- CD80 (CD80 molecule): ExTRI2, TRRUST, NTNU Curated (5 up, 1 down); PMID 16237059, 26005050, 24013646, 22815909, 17079482, 19433065
- CD86 (CD86 molecule): ExTRI2 (2 up, 1 down); PMID 24013646, 22815909, 22090103
- CDKN1A (cyclin dependent kinase inhibitor 1A): ExTRI2; PMID 21466819
- COL1A2 (collagen type I alpha 2 chain): ExTRI2 (2 up, 0 down); PMID 31439591
- CTLA4 (cytotoxic T-lymphocyte associated protein 4): ExTRI2; PMID 23490285
- CXCL1 (C-X-C motif chemokine ligand 1): ExTRI2; PMID 22434214
- CXCL10 (C-X-C motif chemokine ligand 10): ExTRI2, TRRUST, CytReg, DoRothEA_A (16 up, 1 down); PMID 24701034, 16253303, 20483755, 23405030, 37701855, 32494661, 32508531, 23900076 and 3 more
- CXCL5 (C-X-C motif chemokine ligand 5): ExTRI2; PMID 26810609
- CYSLTR2 (cysteinyl leukotriene receptor 2): ExTRI2, NTNU Curated; PMID 22194989
- DDX60 (DExD/H-box helicase 60): ExTRI2; PMID 28202761
- FASLG (Fas ligand): ExTRI2; PMID 17079482
- FN1 (fibronectin 1): ExTRI2; PMID 31439591
- FOXP3 (forkhead box P3): ExTRI2, NTNU Curated (5 up, 0 down); PMID 23490285
- GATA3 (GATA binding protein 3): ExTRI2 (2 up, 0 down); PMID 35319228
- HLA-E (major histocompatibility complex, class I, E): ExTRI2 (2 up, 0 down); PMID 38149913
- IFI35 (interferon induced protein 35): ExTRI2; PMID 37380972
- IFITM3 (interferon induced transmembrane protein 3): ExTRI2; PMID 26600246
- IFNA1 (interferon alpha 1): ExTRI2, TRRUST, SIGNOR, CytReg, NTNU Curated, DoRothEA_A (108 up, 8 down); PMID 12077266, 12242290, 21670437, 16612387, 10692430, 11303025, 10938111, 11473119 and 78 more
- IFNA10 (interferon alpha 10): CytReg; PMID 19349300
- IFNA13 (interferon alpha 13): TRRUST, CytReg (2 up, 0 down); PMID 12077266, 12138184
- IFNA14 (interferon alpha 14): ExTRI2, CytReg (8 up, 0 down); PMID 11303025, 15699120, 10938111, 19349300, 23962002
- IFNA16 (interferon alpha 16): CytReg; PMID 19349300
- IFNA17 (interferon alpha 17): CytReg; PMID 19349300
- IFNA2 (interferon alpha 2): ExTRI2, TRRUST, CytReg, DoRothEA_A (12 up, 1 down); PMID 17236232, 10692430, 10938111, 11473119, 19349300, 9822609, 30598516
- IFNA4 (interferon alpha 4): ExTRI2, CytReg, GEREDB, NTNU Curated (22 up, 1 down); PMID 10692430, 9786932, 17785777, 10938111, 9877175, 16380379, 11884139, 24185615 and 4 more
- IFNA5 (interferon alpha 5): ExTRI2, CytReg, NTNU Curated (4 up, 0 down); PMID 12242290, 19349300
- IFNA7 (interferon alpha 7): ExTRI2, CytReg (5 up, 0 down); PMID 19349300, 10938111, 31172279
- IFNA8 (interferon alpha 8): CytReg; PMID 19349300
- IFNB1 (interferon beta 1): ExTRI2, TRRUST, CytReg, GEREDB, NTNU Curated, DoRothEA_A (91 up, 20 down); PMID 17236232, 22698399, 22547704, 23906644, 10692430, 10848607, 10938111, 22065573 and 80 more
- IFNG (interferon gamma): ExTRI2 (3 up, 2 down); PMID 34661517, 23490048, 29885990, 19283778, 24760883
- IFNL1 (interferon lambda 1): ExTRI2, TRRUST, CytReg, NTNU Curated (5 up, 0 down); PMID 17785777, 19570999, 23405030
- IFNL3 (interferon lambda 3): ExTRI2, TRRUST, CytReg (5 up, 0 down); PMID 17785777, 33725487, 32046242
- IKBKG (inhibitor of nuclear factor kappa B kinase regulatory subunit gamma): ExTRI2; PMID 28392573
- IL15 (interleukin 15): ExTRI2 (2 up, 1 down); PMID 29431743, 17079482
- IL18 (interleukin 18): ExTRI2; PMID 36963293
- IL1A (interleukin 1 alpha): ExTRI2; PMID 17079482
- IL1B (interleukin 1 beta): ExTRI2 (3 up, 1 down); PMID 36963293, 22196084, 36336986, 32373120
- IL1RN (interleukin 1 receptor antagonist): ExTRI2; PMID 20727895
- IL27 (interleukin 27): CytReg (2 up, 0 down); PMID 20083668
- IL33 (interleukin 33): ExTRI2, NTNU Curated (8 up, 0 down); PMID 24777946, 26810609
- IL33R (interleukin 33 receptor): ExTRI2; PMID 26810609
- IL6 (interleukin 6): ExTRI2 (10 up, 0 down); PMID 21872224, 28243325, 22434214, 29885990, 31439591, 27390188, 23828296, 36336986 and 1 more
- IRF1 (interferon regulatory factor 1): ExTRI2; PMID 17404045
- IRF3 (interferon regulatory factor 3): GEREDB; PMID 15367631
- ISG15 (ISG15 ubiquitin like modifier): ExTRI2, GEREDB, NTNU Curated (4 up, 0 down); PMID 12604599, 26005050, 29124042
- ISYNA1 (inositol-3-phosphate synthase 1): ExTRI2; PMID 17079482
- ITGAM (integrin subunit alpha M): ExTRI2; PMID 11585813
- ITGAX (integrin subunit alpha X): ExTRI2; PMID 26005050, 11585813
- KDR (kinase insert domain receptor): ExTRI2; PMID 30932349
- LAMP5 (lysosome associated membrane protein 5): ExTRI2; PMID 33910331
- MAP3K8 (mitogen-activated protein kinase kinase kinase 8): ExTRI2; PMID 24275658
- MED23 (mediator complex subunit 23): ExTRI2; PMID 32046242
- NEAT1 (nuclear paraspeckle assembly transcript 1): ExTRI2; PMID 28202761
- NOX4 (NADPH oxidase 4): ExTRI2 (2 up, 0 down); PMID 36332656
- OAS1 (2'-5'-oligoadenylate synthetase 1): ExTRI2 (2 up, 0 down); PMID 22305622, 27122612
- OASL (2'-5'-oligoadenylate synthetase like): ExTRI2; PMID 29885990
- PDLIM7 (PDZ and LIM domain 7): ExTRI2 (3 up, 0 down); PMID 12915551, 25300801
- PMAIP1 (phorbol-12-myristate-13-acetate-induced protein 1): NTNU Curated; PMID 21816905
- PSMB8 (proteasome 20S subunit beta 8): ExTRI2; PMID 35298836
- PSMB9 (proteasome 20S subunit beta 9): ExTRI2; PMID 17404045
- RIGI (RNA sensor RIG-I): ExTRI2 (7 up, 0 down); PMID 24710104, 25520509, 32235406, 26810609, 21567079, 28077651, 28202761
- RPTOR (regulatory associated protein of MTOR complex 1): ExTRI2; PMID 32135578
- RYK (receptor like tyrosine kinase): ExTRI2; PMID 30932349
- SETDB2 (SET domain bifurcated histone lysine methyltransferase 2): ExTRI2; PMID 26709698
- SMAD3 (SMAD family member 3): ExTRI2; PMID 34411201
- SMARCC1 (SWI/SNF related BAF chromatin remodeling complex subunit C1): ExTRI2; PMID 37946128
- STAT1 (signal transducer and activator of transcription 1): ExTRI2; PMID 19404407
- STAT2 (signal transducer and activator of transcription 2): ExTRI2; PMID 35298836
- STAT3 (signal transducer and activator of transcription 3): ExTRI2; PMID 25879763
- TAP1 (transporter 1, ATP binding cassette subfamily B member): ExTRI2; PMID 35298836
- TAP2 (transporter 2, ATP binding cassette subfamily B member): ExTRI2, NTNU Curated (14 up, 0 down); PMID 11119603, 16014964
- TLR9 (toll like receptor 9): ExTRI2; PMID 21490291
- TNF (tumor necrosis factor): ExTRI2 (5 up, 2 down); PMID 28367002, 18617992, 27390188, 30451651, 36336986, 17079482, 20727895
- TNFAIP3 (TNF alpha induced protein 3): ExTRI2; PMID 20392859
- TNFSF10 (TNF superfamily member 10): ExTRI2, CytReg (4 up, 1 down); PMID 22698399, 19404407, 16846591, 25950488, 22090103
- USP25 (ubiquitin specific peptidase 25): ExTRI2 (4 up, 0 down); PMID 27129230
- VCAM1 (vascular cell adhesion molecule 1): ExTRI2; PMID 35256780

Repressed targets (19):
- SLC11A2 (solute carrier family 11 member 2): ExTRI2 (1 up, 1 down); PMID 36336986
- IL12A (interleukin 12A): ExTRI2, CytReg, NTNU Curated (3 up, 1 down); PMID 19164128, 16824573
- TH (tyrosine hydroxylase): ExTRI2; PMID 37930487
- FGF21 (fibroblast growth factor 21): ExTRI2 (1 up, 2 down); PMID 36963293
- IL10 (interleukin 10): ExTRI2; PMID 27434537
- S100A9 (S100 calcium binding protein A9): ExTRI2; PMID 28092673
- PKM (pyruvate kinase M1/2): ExTRI2 (0 up, 3 down); PMID 34975316, 36439882
- PCNA (proliferating cell nuclear antigen): ExTRI2 (0 up, 2 down); PMID 25304854
- BIRC3 (baculoviral IAP repeat containing 3): ExTRI2; PMID 25950488
- CXCL13 (C-X-C motif chemokine ligand 13): ExTRI2 (0 up, 3 down); PMID 24829092, 30451651
- IL12B (interleukin 12B): ExTRI2, CytReg (1 up, 1 down); PMID 16824573, 17079482
- GPX4 (glutathione peroxidase 4): ExTRI2; PMID 36336986
- PRKCE (protein kinase C epsilon): ExTRI2; PMID 25950488
- MMP2 (matrix metallopeptidase 2): ExTRI2; PMID 17079482
- VEGFA (vascular endothelial growth factor A): ExTRI2; PMID 17079482
- AGO2 (argonaute RISC catalytic component 2): ExTRI2 (0 up, 5 down); PMID 25680411
- HSPA1B (heat shock protein family A (Hsp70) member 1B): ExTRI2; PMID 32169844
- BCL2 (BCL2 apoptosis regulator): ExTRI2; PMID 25950488
- IL17A (interleukin 17A): ExTRI2; PMID 22196084

Targets with no sign in the literature, given a positive sign by the database's default rules (20):
- CHRNA4 (cholinergic receptor nicotinic alpha 4 subunit): ExTRI2; PMID 31154625
- IFNL2 (interferon lambda 2): TRRUST; PMID 17785777
- SP100 (SP100 nuclear body protein): ExTRI2; PMID 24275658
- NR1H4 (nuclear receptor subfamily 1 group H member 4): ExTRI2, TRRUST, NTNU Curated; PMID 23372731
- MX1 (MX dynamin like GTPase 1): ExTRI2; PMID 27275413
- PARP12 (poly(ADP-ribose) polymerase family member 12): ExTRI2; PMID 26005050
- ISG20 (interferon stimulated exonuclease gene 20): ExTRI2; PMID 26005050
- RSAD2 (radical S-adenosyl methionine domain containing 2): ExTRI2; PMID 34830083
- CHRNA9 (cholinergic receptor nicotinic alpha 9 subunit): ExTRI2; PMID 31154625
- PPARGC1A (PPARG coactivator 1 alpha): ExTRI2, NTNU Curated; PMID 21966468
- RELB (RELB proto-oncogene, NF-kB subunit): ExTRI2; PMID 35851541
- IL23A (interleukin 23 subunit alpha): ExTRI2; PMID 18802055
- CXCR4 (C-X-C motif chemokine receptor 4): ExTRI2; PMID 33252829
- IFI44 (interferon induced protein 44): ExTRI2; PMID 26005050
- IFNL4 (interferon lambda 4 (gene/pseudogene)): ExTRI2; PMID 26684959
- GADD45A (growth arrest and DNA damage inducible alpha): ExTRI2; PMID 24940746
- USP18 (ubiquitin specific peptidase 18): ExTRI2; PMID 34830083, 27434537
- HERC5 (HECT and RLD domain containing E3 ubiquitin protein ligase 5): ExTRI2; PMID 26005050
- NLRP3 (NLR family pyrin domain containing 3): ExTRI2; PMID 37930487
- CHRNA3 (cholinergic receptor nicotinic alpha 3 subunit): ExTRI2; PMID 31154625
